Pathway figure: Hypothetical mechanisms of tolerance within the TLR4 pathway
Paper: LIPID A-MEDIATED TOLERANCE AND CANCER THERAPY. Cheryl E. Rockwell, et al. Adv Exp Med Biol. ;667:81-99. PMC3965205, Fig. 1
Text mining of the figure suggests these Homo sapiens genes: TLR4, IFNG, CD14, TOLLIP, IRAK1, ST2, TRAF6, MYD88

Caption: Schematic diagram of hypothetical mechanisms of tolerance within the TLR4 pathway. While ST2, IRAK-M, and the splice variant of MyD88 (MyD88s) are thought to suppress association of IRAK-1 with MyD88 through competitive inhibition. TOLLIP has been shown to bind to IRAK-1 and inhibits its activity. SOCS-1 and SOCS-3 are inhibitors of the JAK/STAT pathway. While the mechanism by which SHIP induces tolerance is unknown, it is believed to inhibit the NFκB signaling pathway.
